Pathway figure: Involvement of p38 MAPK, ERK MAPK, and NFKB signaling pathways in osteoclast differentiation mediated by RANKL and BMP2
Paper: A Synthetic Peptide, CK2.3, Inhibits RANKL-Induced Osteoclastogenesis through BMPRIa and ERK Signaling Pathway. John Nguyen, et al. J Dev Biol. 2020 Sep;8(3):12. PMC7557985, F1
Possible Homo sapiens genes, matched automatically to the figure's text: BMP2, 100187907, DCSTAMP

Caption: Involvement of p38 MAPK, ERK MAPK, and NF-κB signaling pathways in osteoclast differentiation mediated by RANKL and BMP2.
